Chondroitin Sulfate Proteoglycans
Homo sapiens, Comparative Toxicogenomics Database, MeSH D011508

Interactions in context:
- INS protein affects the secretion of Chondroitin Sulfate Proteoglycans (PMID 11522680)
- [INS protein affects the secretion of Chondroitin Sulfate Proteoglycans] which results in increased expression of SDC1 mRNA (PMID 11522680)
- [INS protein affects the secretion of Chondroitin Sulfate Proteoglycans] which results in increased expression of VCAN mRNA (PMID 11522680)
